RHEA:16969: dTDP-4-dehydrorhamnose 3,5-epimerase

Enzyme classification: EC 5.1.3.13, dTDP-4-dehydrorhamnose 3,5-epimerase
Equation: dTDP-4-dehydro-6-deoxy-alpha-D-glucose = dTDP-4-dehydro-beta-L-rhamnose
Participants:
- dTDP-4-dehydro-6-deoxy-alpha-D-glucose [dTDP-4-dehydro-6-deoxy-α-D-glucose(2−)]: CHEBI:57649; formula C16H22N2O15P2, charge -2; SMILES Cc1cn([C@H]2C[C@H](O)[C@@H](COP(=O)([O-])OP(=O)([O-])O[C@H]3O[C@H](C)C(=O)[C@H](O)[C@H]3O)O2)c(=O)[nH]c1=O
- dTDP-4-dehydro-beta-L-rhamnose [dTDP-4-dehydro-β-L-rhamnose(2−)]: CHEBI:62830; formula C16H22N2O15P2, charge -2; SMILES Cc1cn([C@H]2C[C@H](O)[C@@H](COP(=O)([O-])OP(=O)([O-])O[C@H]3O[C@@H](C)C(=O)[C@@H](O)[C@H]3O)O2)c(=O)[nH]c1=O
Reaction SMILES (left to right): CC1=CN([C@H]2C[C@H](O)[C@@H](COP(=O)([O-])OP(=O)([O-])O[C@H]3O[C@H](C)C(=O)[C@H](O)[C@H]3O)O2)C(=O)NC1=O>>CC1=CN([C@H]2C[C@H](O)[C@@H](COP(=O)([O-])OP(=O)([O-])O[C@H]3O[C@@H](C)C(=O)[C@@H](O)[C@H]3O)O2)C(=O)NC1=O
Status: approved, chemically balanced.
Gene Ontology function: GO:0008830 dTDP-4-dehydrorhamnose 3,5-epimerase activity
Cross-references: EcoCyc DTDPDEHYDRHAMEPIM-RXN; MetaCyc DTDPDEHYDRHAMEPIM-RXN; KEGG R06514

Enzymes curated in Swiss-Prot (12 proteins, 12 organisms):
- Arabidopsis thaliana (Mouse-ear cress): NRS/ER, Bifunctional dTDP-4-dehydrorhamnose 3,5-epimerase/dTDP-4-dehydrorhamnose reductase (Q9LQ04; experimental; PMID:15020741)
- Methanothermobacter thermautotrophicus (strain ATCC 29096 / DSM 1053 / JCM 10044 / NBRC 100330 / Delta H) (Methanobacterium thermoautotrophicum): rmlC, dTDP-4-dehydrorhamnose 3,5-epimerase (O27818; experimental; PMID:10827167)
- Mycobacterium tuberculosis (strain ATCC 25618 / H37Rv): rmlC, dTDP-4-dehydrorhamnose 3,5-epimerase (P9WH11; experimental; PMID:16472764)
- Mycolicibacterium smegmatis (strain ATCC 700084 / mc(2)155) (Mycobacterium smegmatis): rmlC, dTDP-4-dehydrorhamnose 3,5-epimerase (A0QSK5; experimental; PMID:16472764)
- Salmonella typhimurium (strain LT2 / SGSC1412 / ATCC 700720): rfbC, dTDP-4-dehydrorhamnose 3,5-epimerase (P26394; experimental; PMID:17046787)
- Escherichia coli (strain K12): rfbC, dTDP-4-dehydrorhamnose 3,5-epimerase (P37745; by similarity)
- Mycobacterium tuberculosis (strain CDC 1551 / Oshkosh): rmlC, dTDP-4-dehydrorhamnose 3,5-epimerase (P9WH10; by similarity)
- Neisseria gonorrhoeae: rfbC, dTDP-4-dehydrorhamnose 3,5-epimerase (P37763; by similarity)
- Pseudomonas aeruginosa (strain ATCC 15692 / DSM 22644 / CIP 104116 / JCM 14847 / LMG 12228 / 1C / PRS 101 / PAO1): rmlC, dTDP-4-dehydrorhamnose 3,5-epimerase (Q9HU21; curator inference; PMID:17046787)
- Shigella flexneri: rfbC, dTDP-4-dehydrorhamnose 3,5-epimerase (P37780; by similarity)
- Sinorhizobium fredii (strain NBRC 101917 / NGR234): NGR_a03520, dTDP-4-dehydrorhamnose 3,5-epimerase (P55468; by similarity)
- Streptomyces griseus: strM, dTDP-4-dehydrorhamnose 3,5-epimerase (P29783; by similarity)

Literature: PMID:30600561, PMID:17046787, PMID:4199258, PMID:15020741, PMID:10827167, PMID:4384782
